A drug

Properties
* Formula: C11H14N2O3S
* Exact mass: 254.0725
* Mol weight: 254.31

Efficacy
* Antibacterial

Interactions
* Drug interaction

Class
* Antibacterial
* DG01787  Sulfonamide antibacterial

The drug described above: Sulfadicramide (INN)
KEGG drug D07412
Also called: Irgamid (TN)

Classification
* Anatomical Therapeutic Chemical (ATC) classification > S SENSORY ORGANS > S01 OPHTHALMOLOGICALS > S01A ANTIINFECTIVES > S01AB Sulfonamides > S01AB03 Sulfadicramide
* Drug groups > Antibacterial > DG01787  Sulfonamide antibacterial
* Antimicrobials > Antibacterials > Folic acid biosynthesis inhibitor > Other sulfonamide

Comment
* Sulfonamide
* ATC code: S01AB03

Cross-references
* CAS: 115-68-4
* PubChem: 51091748
* LigandBox: D07412
* NIKKAJI: J248.697K
